bGalNAc-13-bGlucNAc-14-Man6P-R (cpd36190) in ModelSEED biochemistry

formula C25H40N3O20PR3, charge -1; SMILES *[NH2+][C@H](C(*)=O)[C@H](*)O[C@H]1O[C@H](COP(=O)([O-])[O-])[C@@H](O[C@@H]2O[C@H](CO)[C@@H](O)[C@H](O[C@@H]3O[C@H](CO)[C@H](O)[C@H](O)[C@H]3NC(C)=O)[C@H]2NC(C)=O)[C@H](O)[C@@H]1O

Synonyms: a 3-O-[N-acetyl-beta-D-galactosaminyl-(1->3)-N-acetyl-beta-D-glucosaminyl-(1->4)-6-phospho-alpha-D-mannosyl)]-Ser/Thr-[protein]; a [protein]-3-O-[betaGalNAc-(1->3)-betaGlucNAc-(1->4)-P-6-O-alphaMan]-Ser/Thr

MetaCyc bGalNAc-13-bGlucNAc-14-Man6P-R

Formed in:
- ATP + bGalNAc-13-bGlucNAc-14-Man-R <=> ADP + H+ + bGalNAc-13-bGlucNAc-14-Man6P-R (rxn41211, EC 2.7.1.183)
Consumed in:
- CDP-ribitol + bGalNAc-13-bGlucNAc-14-Man6P-R <=> CMP + H+ (rxn46974)